ecotropic viral integration site 2B protein
KEGG ortholog K16854
Symbol: EVI2B, CD361

Genes in model organisms
* Homo sapiens (human): EVI2B
* Rattus norvegicus (rat): Evi2b
